MNXR146956: 5'-Acylphosphoadenosine acylhydrolase

Reaction: AMP + Carboxylic acid = 5'-Acylphosphoadenosine + H2O
Not balanced or not checked.
Compounds:
- AMP (MNXM728294; chebi:456215), C10H12N5O7P, charge -2, SMILES NC1=NC=NC2=C1N=CN2[C@@H]1O[C@H](COP(=O)([O-])[O-])[C@@H](O)[C@H]1O
- Carboxylic acid (MNXM739620; seedM:cpd00049), CHO2*, charge 0, SMILES [*]C(=O)O[H]
- 5'-Acylphosphoadenosine (MNXM729725; seedM:cpd12297), C11H12N5O8P*, charge -1, SMILES [*]C(=O)OP(=O)([O-])OC[C@H]1O[C@@H](N2C=NC3=C(N)N=CN=C32)[C@H](O)[C@@H]1O
- H2O (WATER; mnx:WATER), H2O, charge 0, SMILES [H]O[H]
EC numbers: 3.6.1.20 (5'-acylphosphoadenosine hydrolase)

The same reaction in each source database:
- ModelSEED rxn05855 (5'-Acylphosphoadenosine acylhydrolase; R00542): H2O + 5'-Acylphosphoadenosine = AMP + Carboxylic acid + 2 H+
